Vittatine (cpd08973) in ModelSEED biochemistry

formula C16H18NO3, charge 1, mass 271.0; SMILES O[C@@H]1C=C[C@]23CC[NH+](Cc4cc5c(cc42)OCO5)[C@H]3C1; InChIKey RPAORVSEYNOMBR-RLCCDNCMSA-O

Synonyms: (3beta,5alpha,13beta,19alpha)-1,2-Didehydro-crinan-3-ol

KEGG C12193; MetaCyc CPD-19428

Formed in:
- O2 + (-)-8-Demethylmaritidine + Reduced flavin <=> 2 H2O + H+ + Vittatine + Flavin (rxn45496)
Consumed in:
- O2 + Vittatine + Reduced flavin <=> H2O + H+ + Flavin + 11-hydroxyvittatine (rxn43185)